RHEA:45468: Kdo2-lipid A phosphotransferase

Enzyme classification: EC 2.7.4.29, Kdo2-lipid A phosphotransferase
Equation: di-trans,octa-cis-undecaprenyl diphosphate + alpha-Kdo-(2->4)-alpha-Kdo-(2->6)-lipid A (E. coli) = (Kdo)2-lipid A 1-diphosphate + di-trans,octa-cis-undecaprenyl phosphate
Left side:
- di-trans,octa-cis-undecaprenyl diphosphate [ditrans,polycis-undecaprenyl diphosphate(3−)]: CHEBI:58405; formula C55H89O7P2, charge -3; SMILES CC(C)=CCC/C(C)=C/CC/C(C)=C/CC/C(C)=C\CC/C(C)=C\CC/C(C)=C\CC/C(C)=C\CC/C(C)=C\CC/C(C)=C\CC/C(C)=C\CC/C(C)=C\COP(=O)([O-])OP(=O)([O-])[O-]
- alpha-Kdo-(2->4)-alpha-Kdo-(2->6)-lipid A (E. coli) [(Kdo)2-lipid A(6−) (E. coli)]: CHEBI:58540; formula C110H196N2O39P2, charge -6; SMILES CCCCCCCCCCCCCC(=O)O[C@H](CCCCCCCCCCC)CC(=O)O[C@@H]1[C@@H](NC(=O)C[C@@H](CCCCCCCCCCC)OC(=O)CCCCCCCCCCC)[C@H](OC[C@H]2O[C@H](OP(=O)([O-])[O-])[C@H](NC(=O)C[C@H](O)CCCCCCCCCCC)[C@@H](OC(=O)C[C@H](O)CCCCCCCCCCC)[C@@H]2O)O[C@H](CO[C@]2(C(=O)[O-])C[C@@H](O[C@]3(C(=O)[O-])C[C@@H](O)[C@@H](O)[C@@H]([C@H](O)CO)O3)[C@@H](O)[C@@H]([C@H](O)CO)O2)[C@H]1OP(=O)([O-])[O-]
Right side:
- (Kdo)2-lipid A 1-diphosphate [(Kdo)2-lipid A 1-diphosphate(7−) (E. coli)]: CHEBI:85271; formula C110H196N2O42P3, charge -7; SMILES CCCCCCCCCCCCCC(=O)O[C@H](CCCCCCCCCCC)CC(=O)O[C@@H]1[C@@H](NC(=O)C[C@@H](CCCCCCCCCCC)OC(=O)CCCCCCCCCCC)[C@H](OC[C@H]2O[C@H](OP(=O)([O-])OP(=O)([O-])[O-])[C@H](NC(=O)C[C@H](O)CCCCCCCCCCC)[C@@H](OC(=O)C[C@H](O)CCCCCCCCCCC)[C@@H]2O)O[C@H](CO[C@]2(C(=O)[O-])C[C@@H](O[C@]3(C(=O)[O-])C[C@@H](O)[C@@H](O)[C@@H]([C@H](O)CO)O3)[C@@H](O)[C@@H]([C@H](O)CO)O2)[C@H]1OP(=O)([O-])[O-]
- di-trans,octa-cis-undecaprenyl phosphate [ditrans,polycis-undecaprenyl phosphate(2−)]: CHEBI:60392; formula C55H89O4P, charge -2; SMILES CC(C)=CCC/C(C)=C/CC/C(C)=C/CC/C(C)=C\CC/C(C)=C\CC/C(C)=C\CC/C(C)=C\CC/C(C)=C\CC/C(C)=C\CC/C(C)=C\CC/C(C)=C\COP(=O)([O-])[O-]
Reaction SMILES (left to right): CC(C)=CCC/C(C)=C/CC/C(C)=C/CC/C(C)=C\CC/C(C)=C\CC/C(C)=C\CC/C(C)=C\CC/C(C)=C\CC/C(C)=C\CC/C(C)=C\CC/C(C)=C\COP(=O)([O-])OP(=O)([O-])[O-].CCCCCCCCCCCCCC(=O)O[C@H](CCCCCCCCCCC)CC(=O)O[C@@H]1[C@@H](NC(=O)C[C@@H](CCCCCCCCCCC)OC(=O)CCCCCCCCCCC)[C@H](OC[C@H]2O[C@H](OP(=O)([O-])[O-])[C@H](NC(=O)C[C@H](O)CCCCCCCCCCC)[C@@H](OC(=O)C[C@H](O)CCCCCCCCCCC)[C@@H]2O)O[C@H](CO[C@]2(C(=O)[O-])C[C@@H](O[C@]3(C(=O)[O-])C[C@@H](O)[C@@H](O)[C@@H]([C@H](O)CO)O3)[C@@H](O)[C@@H]([C@H](O)CO)O2)[C@H]1OP(=O)([O-])[O-]>>CCCCCCCCCCCCCC(=O)O[C@H](CCCCCCCCCCC)CC(=O)O[C@@H]1[C@@H](NC(=O)C[C@@H](CCCCCCCCCCC)OC(=O)CCCCCCCCCCC)[C@H](OC[C@H]2O[C@H](OP(=O)([O-])OP(=O)([O-])[O-])[C@H](NC(=O)C[C@H](O)CCCCCCCCCCC)[C@@H](OC(=O)C[C@H](O)CCCCCCCCCCC)[C@@H]2O)O[C@H](CO[C@]2(C(=O)[O-])C[C@@H](O[C@]3(C(=O)[O-])C[C@@H](O)[C@@H](O)[C@@H]([C@H](O)CO)O3)[C@@H](O)[C@@H]([C@H](O)CO)O2)[C@H]1OP(=O)([O-])[O-].CC(C)=CCC/C(C)=C/CC/C(C)=C/CC/C(C)=C\CC/C(C)=C\CC/C(C)=C\CC/C(C)=C\CC/C(C)=C\CC/C(C)=C\CC/C(C)=C\CC/C(C)=C\COP(=O)([O-])[O-]
Status: approved, chemically balanced.
Cross-references: EcoCyc RXN-16281; MetaCyc RXN-16281; KEGG R11186
Specific form of: an alpha-Kdo-(2->4)-alpha-Kdo-(2->6)-lipid A + di-trans,octa-cis-undecaprenyl diphosphate = an alpha-D-Kdo-(2->4)-alpha-D-Kdo-(2->6)-lipid A 1-diphosphate + di-trans,octa-cis-undecaprenyl phosphate (RHEA:74291)

Enzymes curated in Swiss-Prot (1 proteins, 1 organisms):
- Escherichia coli (strain K12): lpxT, Lipid A 1-diphosphate synthase (P76445; experimental; PMID:18047581)

Literature: PMID:18047581, PMID:20384697
